# PECAM1
Type: protein
Organism: Homo sapiens
Identifier: P16284
Protein name: Platelet endothelial cell adhesion molecule

Curated causal relations that act on it:
- CSK (Tyrosine-protein kinase CSK) up-regulates the activity of PECAM1 by phosphorylation at Tyr713 (KKDTETVySEVRKAV).
  Evidence (PMID 9624175; Chlorocebus aethiops, COS-1 cell): We demonstrated that phosphorylation of PECAM-1 by Src or Csk family kinases was sufficient to trigger its association with SHP-2. Moreover, it was able to promote binding of PECAM-1 to SHP-1, a SHP-2-related protein-tyrosine phosphatase expressed in hemopoietic cells. Taken together, these findings indicated that the Src and Csk families of kinases are strong candidates for mediating tyrosine phosphorylation of PECAM-1 and triggering its association with SH2 domain-containing phosphatases under physiological circumstances.
- FER (Tyrosine-protein kinase Fer) up-regulates the activity of PECAM1 by phosphorylation at Tyr713 (KKDTETVySEVRKAV), Tyr690 (PLNSDVQyTEVQVSS).
  Evidence (PMID 12972546; Homo sapiens, HEK-293 cell): PECAM-1 Is Phosphorylated by Fer and, To a Lesser Extent, by Fes. These results suggest that Fer not only functions as a tyrosine kinase for PECAM-1 but also that Fer modulates the downstream signaling of PECAM-1 by inducing phosphorylation of SHP-2 and Gab1.
- FES (Tyrosine-protein kinase Fes/Fps) up-regulates the activity of PECAM1 by phosphorylation at Tyr690 (PLNSDVQyTEVQVSS), Tyr713 (KKDTETVySEVRKAV).
  Evidence (PMID 12972546; Homo sapiens, HEK-293 cell): PECAM-1 Is Phosphorylated by Fer and, To a Lesser Extent, by Fes. These results suggest that Fer not only functions as a tyrosine kinase for PECAM-1 but also that Fer modulates the downstream signaling of PECAM-1 by inducing phosphorylation of SHP-2 and Gab1.
- LCK (Tyrosine-protein kinase Lck) up-regulates the activity of PECAM1 by phosphorylation at Tyr713 (KKDTETVySEVRKAV).
  Evidence (PMID 9624175; Chlorocebus aethiops): We demonstrated that phosphorylation of PECAM-1 by Src or Csk family kinases was sufficient to trigger its association with SHP-2. Moreover, it was able to promote binding of PECAM-1 to SHP-1, a SHP-2-related protein-tyrosine phosphatase expressed in hemopoietic cells. Taken together, these findings indicated that the Src and Csk families of kinases are strong candidates for mediating tyrosine phosphorylation of PECAM-1 and triggering its association with SH2 domain-containing phosphatases under physiological circumstances.
- NUP98-HOXA9 (fusion protein) represses the expression of PECAM1 by transcriptional regulation (indirect).
  Evidence (PMID 17442773; Homo sapiens): Over 102 cytoplasmic mRNAs were significantly altered in K562 myeloid leukemic cells transduced with NUP98‐HOXA9, 92 being increased and only 10 decreased. The platelet endothelial cell adhesion molecule PECAM1 is also downregulated by NUP98‐HOXA9.